AT2G28320, pleckstrin homology (PH) and lipid-binding START domain-containing protein (Arabidopsis thaliana)
============================================================

Lipid-related gene in the LIPID MAPS Proteome Database (LMP010926). Gene ID 817379. UniProt F4IHT0.

Synonyms: T1B3.16; T1B3_16
Similarity: Contains 1 PH domain.
Similarity: Contains START domain.
GO function: lipid binding (IEA)
GO component: plasma membrane (IDA)
Domains: Domain of unknown function DUF1336; Pleckstrin homology domain; Pleckstrin homology-like domain; START-like domain; START_lipid-bd_dom